Pathway figure: Measuring Oncogenic Signaling Pathways in Cancer with PET: An Emerging Paradigm from Studies in Castration Resistant Prostate Cancer
Paper: Measuring Oncogenic Signaling Pathways in Cancer with PET: An Emerging Paradigm from Studies in Castration Resistant Prostate Cancer. Michael J. Evans. Cancer Discov. ;2(11):985-994. PMC3508522, F4

Caption: A. A schematic representation of the relationship between AR activity and PSA expression, and the strategy to exploit this relationship for PET imaging. The kallikrein PSA is an AR target gene, and has a complicated post transcriptional lifetime. The gene is transcribed as a catalytically inactive proenzyme (“pro” PSA), and is activated by the proteolytic activity of human kallikrein 2 (hK2). The pool of PSA with an unobscured catalytic cleft is referred to as “free” PSA, and can be secreted into extracellular space. Through an undefined mechanism, a small portion of free PSA will leak into the blood stream, whereupon it is rapidly and irreversibly complexed with serpins (e.g. alpha-1 antichymotrypsin). To target tumor-associated PSA, an antibody that specifically recognizes free PSA was radiolabeled (89Zr-5A10). The color bar at bottom highlights the gradient of PSA concentrations in the various tissue compartments, further underscoring the utility of targeting tumor associated PSA species for imaging. B. A schematic representation showing how 89Zr-5A10 PET can inform on the in vivo pharmacology of androgen deprivation therapies. The model was derived from that established with J591 PET.
